D-3-phosphoglycerate dehydrogenase / α-ketoglutarate reductase (D-3-phosphoglycerate dehydrogenase, serA, UniProt P0A9T0)

Organism: Escherichia coli K-12
EC: 1.1.1.95
Copies in the complex: 4

Reactions catalysed:
3-Phosphoglyceric acid + NAD => NADH + Hydrogen Ion + Phosphohydroxypyruvic acid